prot atp

Organism: Plasmodium falciparum 3D7
Source: Malaria Parasite Metabolic Pathways (MPMP)

Proteins in the map:
- PF3D7_1347500: DNA/RNA-binding protein Alba 4
- PF3D7_1361900: proliferating cell nuclear antigen 1
- PF3D7_0814200: DNA/RNA-binding protein Alba 1
- PF3D7_1417800: DNA replication licensing factor MCM2
- PF3D7_0527000: DNA replication licensing factor MCM3, putative
- PF3D7_1317100: DNA replication licensing factor MCM4
- PF3D7_1226600: proliferating cell nuclear antigen 2
- PF3D7_1463200: replication factor C subunit 3, putative
- PF3D7_1355100: DNA replication licensing factor MCM6
- PF3D7_0214000: T-complex protein 1 subunit theta
- PF3D7_1408400: FANCJ-like helicase, putative
- PF3D7_0505500: DNA mismatch repair protein MSH6, putative
- PF3D7_1211700: DNA replication licensing factor MCM5, putative
- PF3D7_0705400: DNA replication licensing factor MCM7
- PF3D7_0218000
- PF3D7_1427500: DNA mismatch repair protein MSH2, putative
- PF3D7_1011800: PRE-binding protein
- PF3D7_1445900: ATP-dependent RNA helicase ddx17
- PF3D7_0619400: cell division cycle protein 48 homologue, putative
- PF3D7_1235500: mRNA methyltransferase, putative, METTL14
- PF3D7_1224300: polyadenylate-binding protein 1, putative
- PF3D7_1136300: tudor staphylococcal nuclease
- PF3D7_0810600: ATP-dependent RNA helicase dbp1, putative
- PF3D7_0826700: receptor for activated c kinase
- PF3D7_0320800: ATP-dependent RNA helicase DDX6
- PF3D7_1459000: ATP-dependent RNA helicase DBP5
- PF3D7_1426100: transcription factor btf3, putative
- PF3D7_1340600: RNA lariat debranching enzyme, putative
- PF3D7_0209800
- PF3D7_1409800: CUGBP Elav-like family member 2
- PF3D7_0916700: RNA-binding protein musashi, putative
- PF3D7_1451900: ribosome biogenesis protein TSR1, putative
- PF3D7_1359400: Cugbp Elav-like family member 1
- PF3D7_1107000: U6 snRNA-associated Sm-like protein LSm4, putative
- PF3D7_1006800: G-strand-binding protein 2
- PF3D7_0909400
- PF3D7_0624600: iswi chromatin-remodeling complex atpase
- PF3D7_1346300
- PF3D7_1106000: RuvB-like helicase 2
- PF3D7_1014600: transcriptional coactivator ADA2
- PF3D7_0215700: DNA-directed RNA polymerase II subunit RPB2
- PF3D7_1474900: trailer hitch homolog, putative
- PF3D7_0605100
- PF3D7_0719700: 40S ribosomal protein S10, putative
- PF3D7_0516200
- PF3D7_0317600: 40S ribosomal protein S11, putative
- PF3D7_1358800: 40S ribosomal protein S15
- PF3D7_1242700
- PF3D7_1126200: 40S ribosomal protein S18, putative
- PF3D7_0422400: 40S ribosomal protein S19
- PF3D7_1317800: 40S ribosomal protein S19
- PF3D7_1026800: 40S ribosomal protein S2
- PF3D7_1003500: 40S ribosomal protein S20e, putative
- PF3D7_0519400: 40S ribosomal protein S24
- PF3D7_1465900: 40S ribosomal protein S3
- PF3D7_0322900
- PF3D7_1105400: 40S ribosomal protein S4, putative
- PF3D7_1447000
- PF3D7_0721600: 40S ribosomal protein S5, putative
- PF3D7_1342000: 40S ribosomal protein S6
- PF3D7_1302800: 40S ribosomal protein S7, putative
- PF3D7_1408600: 40S ribosomal protein S8e, putative
- PF3D7_0520000
- PF3D7_1103100: 60S acidic ribosomal protein P1, putative
- PF3D7_1441200: 60S ribosomal protein L1, putative
- PF3D7_0517000: 60S ribosomal protein L12, putative
- PF3D7_1004000: 60S ribosomal protein L13, putative
- PF3D7_0814000: 60S ribosomal protein L13-2, putative
- PF3D7_1341200: 60S ribosomal protein L18, putative
- PF3D7_0614500: 60S ribosomal protein L19
- PF3D7_1426000: 60S ribosomal protein L21
- PF3D7_1323400: 60S ribosomal protein L23
- PF3D7_1309100: 60S ribosomal protein L24, putative
- PF3D7_1460700: 60S ribosomal protein L27
- PF3D7_0618300
- PF3D7_1027800: 60S ribosomal protein L3
- PF3D7_0507100: 60S ribosomal protein L4
- PF3D7_0304400
- PF3D7_1424100: 60S ribosomal protein L5, putative
- PF3D7_1323100: 60S ribosomal protein L6, putative
- PF3D7_1338200: 60s ribosomal protein l6, putative
- PF3D7_0307200: 60S ribosomal protein L7, putative
- PF3D7_1424400: 60S ribosomal protein L7-3, putative
- PF3D7_1130200: 60S ribosomal protein P0
- PF3D7_0524400
- PF3D7_0319600
- PF3D7_1357000: elongation factor 1-alpha
- PF3D7_0913200: elongation factor 1-beta
- PF3D7_1338300: elongation factor 1-gamma, putative
- PF3D7_1451100: elongation factor 2
- PF3D7_1468700
- PF3D7_0716800: eukaryotic translation initiation factor 3 subunit I, putative
- PF3D7_1010600
- PF3D7_1212700: eukaryotic translation initiation factor 3 subunit A, putative
- PF3D7_1007900: eukaryotic translation initiation factor 3 subunit d, putative
- PF3D7_1206200: eukaryotic translation initiation factor 3 subunit C, putative
- PF3D7_1206700: eukaryotic translation initiation factor 5, putative
- PF3D7_1204300: eukaryotic translation initiation factor 5A
- PF3D7_0517700
- PF3D7_0714000: histone H2B variant
- PF3D7_0610400: histone H3
- PF3D7_0621800: nascent polypeptide-associated complex subunit alpha, putative
- PF3D7_1205100: O-phosphoseryl-tRNA(Sec) selenium transferase, putative
- PF3D7_0212300
- PF3D7_0904800: replication protein A1, small fragment
- PF3D7_1220500: ribosome biogenesis protein TSR3, putative
- PF3D7_0310600: SAC3/GNAP family-related protein, putative
- PF3D7_0621900: signal recognition particle subunit SRP68, putative
- PF3D7_1136400: signal recognition particle subunit SRP72, putative
- PF3D7_1123400: eukaryotic peptide chain release factor GTP-binding subunit, putative, erf3
- PF3D7_0315100
- PF3D7_0607000: translation initiation factor IF-2, putative
- PF3D7_1367700: alanine--tRNA ligase
- PF3D7_1218600: arginine-tRNA ligase; arginyl-tRNA synthetase
- PF3D7_0211800
- PF3D7_0102900
- PF3D7_1015200: cysteine--tRNA ligase, putative
- PF3D7_1349200: glutamate--tRNA ligase, putative
- PF3D7_1331700: glutamine--tRNA ligase, putative
- PF3D7_1420400: glycine--tRNA ligase
- PF3D7_1445100: histidine--tRNA ligase, putative
- PF3D7_1332900: isoleucine--tRNA ligase, putative
- PF3D7_1350100
- PF3D7_1034900
- PF3D7_1213800: prolyl-tRNA synthetase proline--tRNA ligase
- PF3D7_0717700: serine--tRNA ligase, putative
- PF3D7_1336900
- PF3D7_0807900: tyrosine--tRNA ligase
- PF3D7_1461900: valine--tRNA ligase, putative
- PF3D7_1358700: yop1-like protein, putative
- PF3D7_1434300: Hsp70/Hsp90 organizing protein
- PF3D7_1134000: PfHsp70-3
- PF3D7_1132200: T-complex protein 1 subunit alpha
- PF3D7_0413600: 26S protease regulatory subunit 6B, putative; 26S proteasome AAA-ATPase subunit RPT3
- PF3D7_0320300
- PF3D7_0322000: peptidyl-prolyl cis-trans isomerase
- PF3D7_0306800
- PF3D7_1353900: proteasome subunit alpha type-7, putative
- PF3D7_1222300: endoplasmin, putative
- PF3D7_0827900: protein disulfide isomerase
- PF3D7_0818900: PfHsp70-1
- PF3D7_0708400: heat shock protein 90
- PF3D7_0708800
- PF3D7_0818200: 14-3-3 protein
- PF3D7_1229500: T-complex protein 1 subunit gamma
- PF3D7_0213100: protein SIS1
- PF3D7_1008400: 26S protease regulatory subunit 4, putative
- PF3D7_1015600: heat shock protein 60
- PF3D7_1474800: proteasome subunit alpha type-1, putative
- PF3D7_0627500: protein DJ-1
- PF3D7_1357800: T-complex protein 1 subunit delta, tcp-1-delta
- PF3D7_0317000: proteasome subunit alpha type-3, putative
- PF3D7_1118300: insulinase, putative
- PF3D7_0608700: T-complex protein 1 subunit zeta
- PF3D7_1437900: HSP40, subfamily A
- PF3D7_1247400
- PF3D7_1454400: aminopeptidase P
- PF3D7_1128100: prefoldin subunit 5, putative
- PF3D7_1306400: 26S protease regulatory subunit 10B, putative; 26S proteasome AAA-ATPase subunit RPT4, putative
- PF3D7_1118200
- PF3D7_1428300: proliferation-associated protein 2g4, putative
- PF3D7_0207600: serine repeat antigen 5
- PF3D7_0205900: 26S proteasome regulatory subunit RPN1, putative
- PF3D7_1136500: casein kinase 1
- PF3D7_1304500: small heat shock protein, putative
- PF3D7_1368100: 26S proteasome regulatory subunit RPN11, putative
- PF3D7_0917900: PfHsp70-2
- PF3D7_1248900: 26S protease regulatory subunit 8, putative
- PF3D7_1130400: 26S protease regulatory subunit 6A, putative
- PF3D7_1115600: peptidyl-prolyl cis-trans isomerase
- PF3D7_1011400: proteasome subunit beta type-5
- PF3D7_0803800: proteasome subunit beta type-4
- PF3D7_1466300: 26S proteasome regulatory subunit RPN2, putative
- PF3D7_1225800: ubiquitin-activating enzyme E1
- PF3D7_0807500: proteasome subunit alpha type-6, putative
- PF3D7_1407800: plasmepsin IV
- PF3D7_0912900: 26S proteasome regulatory subunit RPN8, putative
- PF3D7_0727400: proteasome subunit alpha type-5, putative
- PF3D7_1470900: proteasome subunit beta type-2, putative
- PF3D7_0518300: proteasome subunit beta type-1, putative
- PF3D7_1211400
- PF3D7_1232100: 60 kDa chaperonin
- PF3D7_0308200: T-complex protein 1 subunit eta
- PF3D7_0413900: ubiquitin carboxyl-terminal hydrolase 13, putative
- PF3D7_1244100: N-alpha-acetyltransferase 15, NatA auxiliary subunit, putative
- PF3D7_0717500: calcium-dependent protein kinase 4, CDPK4
- PF3D7_0915100: SUMO-conjugating enzyme UBC9
- PF3D7_1419300: glutathione S-transferase
- PF3D7_1355500: serine/threonine protein phosphatase 5
- PF3D7_1407000: LCCL domain-containing protein
- PF3D7_0934800: cAMP-dependent protein kinase catalytic subunit
- PF3D7_1238100: calcyclin binding protein, putative
- PF3D7_0931800: proteasome subunit beta type-6, putative
- PF3D7_1138500: protein phosphatase 2C protein phosphatase PPM2
- PF3D7_1436600: cGMP-dependent protein kinase
- PF3D7_1311500: 26S protease regulatory subunit 7, putative; 26S proteasome AAA-ATPase subunit RPT1, putative
- PF3D7_1328100: proteasome subunit beta type-7, putative
- PF3D7_1338100
- PF3D7_1414400: serine/threonine protein phosphatase PP1
